# RstA regulon

Organism: Escherichia coli K-12 MG1655
Source: RegulonDB 14.5
Regulator type: transcription factor
Targets: 10 genes (5 activated, 5 repressed, 0 both)
Sequences: binding site in capitals, flanks in lower case

RstA appears to control genes involved in different biological processes, such as acid tolerance, curli fimbria formation, and anaerobic respiration, among others . Some phenotypes caused by RstA have been identified by mutational analysis. For example, RstA is a suppressor of a lesion in yjeE, a gene essential for cell growth and whose cellular function is unknown . RstA overproduction causes drug resistance |. RstA belongs to the two-component system RstA/RstB . Both genes, rstA, encoding the response regulator, and rstB, encoding the sensor kinase, are transcribed together in an operon that is induced under low-Mg2+ growth conditions through the PhoP/PhoQ two-component system . rstA expression is reduced in a phoP phoQ double mutant and in phoP phoQ pmrA and phoP phoQ pmrB triple mutants .

Regulated transcription units and genes:
- csgDEFG (promoter csgDp, sigma38): csgD, DNA-binding transcriptional dual regulator CsgD; csgE, curli assembly component CsgE; csgF, curli assembly component CsgF; csgG, curli secretion channel
    repressor when phosphorylated, site tataacgagtTACATTTAGTTACAtgtttaacac at -59.5 from the transcription start; strong evidence (a person inferred or reviewed a computer inference of sequence function based on similarity to a consensus sequence.; binding of purified proteins; gene expression analysis). PMID 17468243, 20466769
- ompF (promoter ompFp2, sigma38): ompF, outer membrane porin F
    repressor when phosphorylated, site ttccttaaatTTTACTTTTGGTTACATattttttctt at -92.0 from the transcription start; weak evidence (non-traceable author statement; a person inferred or reviewed a computer inference of sequence function based on similarity to a consensus sequence.). PMID 17468243
- csgDEFG (promoter csgDp3, sigma38): csgD, DNA-binding transcriptional dual regulator CsgD; csgE, curli assembly component CsgE; csgF, curli assembly component CsgF; csgG, curli secretion channel
    repressor when phosphorylated, site tataacgagtTACATTTAGTTACAtgtttaacac at -50.5 from the transcription start; strong evidence (a person inferred or reviewed a computer inference of sequence function based on similarity to a consensus sequence.; binding of purified proteins; gene expression analysis). PMID 17468243, 20466769
- asr (promoter asrp2, sigma38): asr, periplasmic chaperone Asr
    activator when phosphorylated, site attcagcgttTGTACATATCGTTACACgctgaaacca at -62.0 from the transcription start; strong evidence (a person inferred or reviewed a computer inference of sequence function based on similarity to a consensus sequence.; binding of purified proteins; gene expression analysis). PMID 17468243
- asr (promoter asrp, sigma70): asr, periplasmic chaperone Asr
    activator when phosphorylated, site attcagcgttTGTACATATCGTTACACgctgaaacca at -62.0 from the transcription start; strong evidence (a person inferred or reviewed a computer inference of sequence function based on similarity to a consensus sequence.; binding of purified proteins; gene expression analysis). PMID 17468243
- csgDEFG (promoter csgDp2, sigma70): csgD, DNA-binding transcriptional dual regulator CsgD; csgE, curli assembly component CsgE; csgF, curli assembly component CsgF; csgG, curli secretion channel
    repressor when phosphorylated, site tataacgagtTACATTTAGTTACAtgtttaacac at -59.5 from the transcription start; strong evidence (a person inferred or reviewed a computer inference of sequence function based on similarity to a consensus sequence.; binding of purified proteins; gene expression analysis). PMID 17468243, 20466769
- csgDEFG (promoter csgDp1, sigma70): csgD, DNA-binding transcriptional dual regulator CsgD; csgE, curli assembly component CsgE; csgF, curli assembly component CsgF; csgG, curli secretion channel
    repressor when phosphorylated, site tataacgagtTACATTTAGTTACAtgtttaacac at -50.5 from the transcription start; strong evidence (a person inferred or reviewed a computer inference of sequence function based on similarity to a consensus sequence.; binding of purified proteins; gene expression analysis). PMID 17468243, 20466769
- ompF (promoter ompFp, sigma70): ompF, outer membrane porin F
    repressor when phosphorylated, site ttccttaaatTTTACTTTTGGTTACATattttttctt at -92.0 from the transcription start; weak evidence (non-traceable author statement; a person inferred or reviewed a computer inference of sequence function based on similarity to a consensus sequence.). PMID 17468243
- narGHJI (promoter narGp, sigma70): narG, nitrate reductase A subunit α; narH, nitrate reductase A subunit β; narJ, nitrate reductase 1 molybdenum cofactor assembly chaperone; narI, nitrate reductase A subunit γ
    activator when phosphorylated, site ctttttttatGCGTCATTTAGTTACAAcatactaatg at -276.0 from the transcription start; weak evidence (a person inferred or reviewed a computer inference of sequence function based on similarity to a consensus sequence.). PMID 12366850, 17468243

Encoded by: rstA
Also called: UrpT; RstA; RstA response regulator
Active forms: DNA-binding transcriptional regulator RstA-phosphorylated
